Organism: Pseudomonas fluorescens (strain ATCC BAA-477 / NRRL B-23932 / Pf-5)

Sub-pathway: glutathione from L-cysteine and L-glutamate
Step 1 of 2: Glutamate--cysteine ligase, gene gshA (PFL_0273), UniProt Q4KK14, EC 6.3.2.2
  L-cysteine + L-glutamate + ATP = gamma-L-glutamyl-L-cysteine + ADP + phosphate + H(+) [RHEA:13285]
  Evidence for the pathway: by sequence model

Pathway: glutathione biosynthesis (sulfur metabolism) in Pseudomonas fluorescens (strain ATCC BAA-477 / NRRL B-23932 / Pf-5).
